Schematic representation of the regulatory role of the light signaling machinery in MAT1-1 and MAT1-2 strains
ENVOY Is a Major Determinant in Regulation of Sexual Development in Hypocrea jecorina (Trichoderma reesei). Christian Seibel, et al. Eukaryot Cell. 2012 Jul;11(7):885-895. PMC3416498, F8

Schematic representation of the regulatory role of the light signaling machinery in MAT1-1 and MAT1-2 strains. Both pheromone precursors and receptors are influenced by the photoreceptors BLR1 and BLR2, likely via their impact on ENV1. The impact of the light response machinery is to a certain extent mating type dependent. In the MAT1-1 strain, the light signaling machinery predominantly acts on ppg1 transcription and on transcript levels of the pheromone receptor presumably receiving the HPP1 (MAT1-2 mating type) signal, hpr1. In contrast, BLR1, BLR2, and ENV1 in the MAT1-2 background more strongly act on transcript levels of hpp1 and the cognate receptor of the MAT1-1 pheromone precursor PPG1, hpr2. This strong effect on hpp1 in this mating type is also reflected in earlier and more vigorous fruiting body formation of the Δenv1 strain with the wild-type strain. The strong effect of ENV1 indicates that this factor may act as a node integrating mating signals with the nutrient signaling pathway. The pale arrows indicate this hypothesis, which remains to be proven.

Candidate Homo sapiens genes, from OCR of the figure and alias matching: TMEFF2, ALG1, MAT2A, THOC1, CXCR5, HPSE2
